Pathway figure: Proposed scheme of the effects of up-regulation of HO-1 by PPARG activation on HMGB1-RAGE signaling pathway in ALI/ARDS
Paper: A novel hypothesis: up-regulation of HO-1 by activation of PPARγ inhibits HMGB1-RAGE signaling pathway and ameliorates the development of ALI/ARDS. Guizuo Wang, et al. J Thorac Dis. 2013 Oct;5(5):706-710. PMC3815721, Figure 1
Possible Homo sapiens genes, matched automatically to the figure's text: HMOX1, MAPK14, MAPK11, NFKB1, MAPK3, MAPK9, MAPK10, TNF, MAPK13, MAPK8, NFKBIA, HMGB1, MAPK1, IRF6, IL1B, MAPK12, AGER

Caption: Proposed scheme of the effects of up-regulation of HO-1 by PPARγ activation on HMGB1-RAGE signaling pathway in ALI/ARDS. Interaction of HMGB1 with RAGE activates the NF-κB and MAPK pathway, resulting in the up-regulation of HMGB1, RAGE and other proinflammatory mediators and promoting the development of ALI/ARDS. Activation of PPARγ induces HO-1 expression and subsequent suppression of HMGB1-RAGE signaling pathway. Therefore, we hypothesize that up-regulation of HO-1 by activation of PPARγ might inhibit HMGB1-RAGE signaling pathway and ameliorate the development of ALI/ARDS.
